2,2'-methylenebis(ethyl-6-tert-butylphenol)
Homo sapiens, Comparative Toxicogenomics Database, MeSH C030577

Interactions in context:
- 2,2'-methylenebis(ethyl-6-tert-butylphenol) inhibits the reaction [IYD protein results in increased metabolism of Monoiodotyrosine] (PMID 33352258)
